Reaction: PMF (MNXM01) [side 1] + Isolecyl-Glycyl-Arginine (MNXM744758) [side 1] = PMF (MNXM01) [side 2] + Isolecyl-Glycyl-Arginine (MNXM744758) [side 2]
Mass and charge balanced. Transport between compartments.
Compounds:
- PMF (MNXM01; mnx:PMF), H, charge 1, SMILES [H+]
- Isolecyl-Glycyl-Arginine (MNXM744758; biggM:ileglyarg), C14H29N6O4, charge 1, SMILES CCC(C)[C@@H](N)C(=O)NCC(=O)N[C@H](CCCNC(N)=[NH2+])C(=O)O

The same reaction in each source database:
- BiGG: H+ [cytosol] + Isolecyl-Glycyl-Arginine [cytosol] = H+ [extracellular] + Isolecyl-Glycyl-Arginine [extracellular]
- VMH: h [extracellular] + Isolecyl-Glycyl-Arginine [extracellular] => h [cytosol] + Isolecyl-Glycyl-Arginine [cytosol]

Names: Transport of IleGlyArg, Extracellular

Source identifiers: BiGG ILEGLYARGt, VMH ILEGLYARGt
MetaNetX MNXR158991
